Organism: Bos taurus
Type: enzyme
General function: Involved in phosphatidylinositol N-acetylglucosaminyltr
Specific function: Involved in GPI anchor biosynthesis. Part of the complex catalyzing the transfer of N-acetylglucosamine from UDP-N-acetylglucosamine to phosphatidylinositol, the first step of GPI biosynthesis.

Pathways:
Glycolipid biosynthesis; Glycosylphosphatidylinositol-anchor biosynthesis

Associated metabolites:
Uridine diphosphate-N-acetylglucosamine

Protein: Phosphatidylinositol N-acetylglucosaminyltransferase subunit C (gene PIGC, UniProt Q3ZBX1, BMDBP01295)